Organism: Streptococcus pneumoniae (strain ATCC BAA-255 / R6)

Sub-pathway: L-valine from pyruvate
Step 2 of 4: Ketol-acid reductoisomerase (NADP(+)), gene ilvC (spr0403), UniProt Q8DR03, EC 1.1.1.86
  (2R)-2,3-dihydroxy-3-methylbutanoate + NADP(+) = (2S)-2-acetolactate + NADPH + H(+) [RHEA:22068]
  (2R,3R)-2,3-dihydroxy-3-methylpentanoate + NADP(+) = (S)-2-ethyl-2-hydroxy-3-oxobutanoate + NADPH + H(+) [RHEA:13493]
  Cofactors: Mg(2+)
  Function: Involved in the biosynthesis of branched-chain amino acids (BCAA). Catalyzes an alkyl-migration followed by a ketol-acid reduction of (S)-2-acetolactate (S2AL) to yield (R)-2,3-dihydroxy-isovalerate. In the isomerase reaction, S2AL is rearranged via a Mg-dependent methyl migration to produce 3-hydroxy-3-methyl-2-ketobutyrate (HMKB). In the reductase reaction, this 2-ketoacid undergoes a metal-dependent reduction by NADPH to yield (R)-2,3-dihydroxy-isovalerate.
  Evidence for the pathway: by sequence model
Step 3 of 4: Dihydroxy-acid dehydratase, gene ilvD (spr1935), UniProt P65160, EC 4.2.1.9
  (2R)-2,3-dihydroxy-3-methylbutanoate => 3-methyl-2-oxobutanoate + H2O [RHEA:24809]
  (2R,3R)-2,3-dihydroxy-3-methylpentanoate => (S)-3-methyl-2-oxopentanoate + H2O [RHEA:27694]
  Cofactors: [2Fe-2S] cluster, Mg(2+)
  Evidence for the pathway: by sequence model

Pathway: L-valine biosynthesis (amino-acid biosynthesis) in Streptococcus pneumoniae (strain ATCC BAA-255 / R6).
